Pathway figure: Signaling Pathways Regulated by UBR Box-Containing E3 Ligases
Paper: Signaling Pathways Regulated by UBR Box-Containing E3 Ligases. Jung Gi Kim, et al. Int J Mol Sci. 2021 Aug;22(15):8323. PMC8346999, F9
Candidate Homo sapiens genes, from OCR of the figure and alias matching: UBR1, UBR2, UBR4, PINK1, PARL

Caption: A schematic model describing mitochondrial quality control mediated by UBR1/2/4 in response to the mitochondrial damage. (A) PINK1 is continuously imported into healthy mitochondria through TOM and TIM complexes under steady-state conditions. After which, the precursor PINK1 is cleaved by MPP and PARL proteases, respectively. PARL cleaves between Ala103 and Phe104 of PINK1 to expose phenylalanine, a known type-2 destabilizing residue of the Arg/N-degron pathway, at the N-terminus. The cleaved PINK1 is released into the cytosol. Phe104-PINK is recognized by UBR1, UBR2, and UBR4 for ubiquitination and proteasomal degradation. (B) When depolarization or mitochondrial import is blocked, PINK1 accumulates on the OMM. The accumulation and autophosphorylation of PINK1 recruit Parkin E3 ligase from the cytosol to the mitochondria, leading to the degradation of damaged mitochondria through mitophagy.
